Curated chemical-gene interactions, Comparative Toxicogenomics Database
Organism: Gambusia holbrooki

The compound results in increased activity of protein:
- CAT, GSR (PMID 26657392)

Effects on cell and tissue processes:
- the compound results in increased glutathione derivative biosynthetic process, in Liver (PMID 26657392)
- the compound results in increased positive regulation of superoxide dismutase activity, in Liver (PMID 26657392)

Compound: sodium arsenite (MeSH C017947)
